Environmentally Induced Epigenetic Transgenerational Inheritance of Ovarian Disease
Environmentally Induced Epigenetic Transgenerational Inheritance of Ovarian Disease. Eric Nilsson, et al. PLoS One. 2012;7(5):e36129. PMC3343040, F7

Sub-networks were identified using global literature analysis with Pathway Studio™. Node and arrow code is the same as for . A: General ovarian diseases associated genes. B: Polycystic ovarian disease associated genes. White color nodes indicate differential methylated regions identified in this study.

Automatic matches of the figure's words to Homo sapiens gene names (unchecked): HMGCR, ESR1, HPX, SPHK1, ESR2, PLB1, LIPE, NAMPT, SOD2, GPR176, MAPK13, CTSD, ANXA11, LGALS3BP, TIMP1, SPA17, MDM4, F2R, ALDH1A1, PDGFRB, CXCL12, HLA-DMB, PKIA, ACTN4, DNAJC15, MMP2, EDN1
